Reaction: gentamicin-A2:NAD+ 3''-oxidoreductase
KEGG reaction R11290

[Equation]
Gentamicin A2 + NAD+ <=> 3''-Oxogentamicin A2 + NADH + H+

[Compounds]
  NAD+ (C00003, C21H28N7O14P2)
  NADH (C00004, C21H29N7O14P2)
  H+ (C00080, H)
  Gentamicin A2 (C17701, C17H33N3O11)
  3''-Oxogentamicin A2 (C21265, C17H31N3O11)

[Substrate-product pairs]
  Gentamicin A2 / 3''-Oxogentamicin A2 (RC00182)

[Pathways]
  Neomycin, kanamycin and gentamicin biosynthesis (map00524)
  Biosynthesis of secondary metabolites (map01110)

[Enzymes]
  (EC 1.1.1.-)

[Orthologs]
  gentamicin A2 dehydrogenase (genD2, gtmC, K20590)
